MNXR205023: reaction in the MetaNetX namespace

Reaction: all-cis-7,10,13-hexadecatrienoic acid (MNXM1107230) [side 1] + H(+) (MNXM1) [side 2] + ADP (MNXM40333) [side 2] + phosphate (MNXM9) [side 2] = all-cis-7,10,13-hexadecatrienoic acid (MNXM1107230) [side 2] + ATP (MNXM3) [side 2] + H2O (WATER) [side 2]
Mass and charge balanced. Transport between compartments.
Compounds:
- all-cis-7,10,13-hexadecatrienoic acid (MNXM1107230; chebi:22340), C16H26O2, charge 0, SMILES CC/C=C\C/C=C\C/C=C\CCCCCC(=O)O
- H(+) (MNXM1; mnx:PROTON), H, charge 1, SMILES [H+]
- ADP (MNXM40333; chebi:456216), C10H12N5O10P2, charge -3, SMILES NC1=NC=NC2=C1N=CN2[C@@H]1O[C@H](COP(=O)([O-])OP(=O)([O-])[O-])[C@@H](O)[C@H]1O
- phosphate (MNXM9; chebi:43474), HO4P, charge -2, SMILES [H]OP(=O)([O-])[O-]
- ATP (MNXM3; chebi:30616), C10H12N5O13P3, charge -4, SMILES NC1=NC=NC2=C1N=CN2[C@@H]1O[C@H](COP(=O)([O-])OP(=O)([O-])OP(=O)([O-])[O-])[C@@H](O)[C@H]1O
- H2O (WATER; mnx:WATER), H2O, charge 0, SMILES [H]O[H]

The same reaction in each source database:
- VMH HEXDTRte: Water [cytosol] + ATP [cytosol] + (Z,Z,Z)-7,10,13-Hexadecatrienoic Acid [cytosol] => h [cytosol] + ADP [cytosol] + hydrogenphosphate [cytosol] + (Z,Z,Z)-7,10,13-Hexadecatrienoic Acid [extracellular]
